Left side:
- (R)-noradrenaline [(R)-noradrenaline(1+)]: CHEBI:72587; formula C8H12NO3, charge 1; SMILES [NH3+]C[C@H](O)c1ccc(O)c(O)c1
- S-adenosyl-L-methionine [S-adenosyl-L-methionine zwitterion]: CHEBI:59789; formula C15H23N6O5S, charge 1; SMILES C[S+](CC[C@H]([NH3+])C(=O)[O-])C[C@H]1O[C@@H](n2cnc3c(N)ncnc32)[C@H](O)[C@@H]1O
Right side:
- (R)-normetanephrine [L-normetanephrinium]: CHEBI:189645; formula C9H14NO3, charge 1; SMILES COc1cc([C@@H](O)C[NH3+])ccc1O
- S-adenosyl-L-homocysteine [S-adenosyl-L-homocysteine zwitterion]: CHEBI:57856; formula C14H20N6O5S, charge 0; SMILES Nc1ncnc2c1ncn2[C@@H]1O[C@H](CSCC[C@H]([NH3+])C(=O)[O-])[C@@H](O)[C@H]1O
- H(+) [hydron]: CHEBI:15378; formula H, charge 1; SMILES [H+]
Reaction SMILES (left to right): [NH3+]C[C@H](O)C1=CC(O)=C(O)C=C1.C[S+](CC[C@H]([NH3+])C(=O)[O-])C[C@H]1O[C@@H](N2C=NC3=C2N=CN=C3N)[C@H](O)[C@@H]1O>>COC1=C(O)C=CC([C@@H](O)C[NH3+])=C1.NC1=NC=NC2=C1N=CN2[C@@H]1O[C@H](CSCC[C@H]([NH3+])C(=O)[O-])[C@@H](O)[C@H]1O.[H+]
Status: approved, chemically balanced.

Literature: PMID:7703232, PMID:413582

These participants make up RHEA:72247: (R)-noradrenaline + S-adenosyl-L-methionine = (R)-normetanephrine + S-adenosyl-L-homocysteine + H(+)
Gene Ontology function: GO:0016206 catechol O-methyltransferase activity
Cross-references: MetaCyc RXN-10906; KEGG R02534
Specific form of: a catechol + S-adenosyl-L-methionine = a guaiacol + S-adenosyl-L-homocysteine + H(+) (RHEA:17877)
